Pathway figure: DSB repair pathways and SUMO
Paper: Nuclear organization in genome stability: SUMO connections. Shigeki Nagai, et al. Cell Res. 2011 Mar;21(3):474-485. PMC3193426, F1
Possible Homo sapiens genes, matched automatically to the figure's text: PCNA, RAD18, SMC6, SMC5

Caption: DSB repair pathways and SUMO. (A) HR repairs DSBs using genetic information that is retrieved from sister chromatid . When a DSB occurs in one of two sister chromatids, the ends of the DSB are recognized by Mre11-Rad50-Xrs2 (MRX) complex in yeast (or Mre11-Rad50-Nbs1 (MRN) complex in mammals). To facilitate strand invasion into homologous sequences, the ends of the DSB are resected, which results in the formation of 3′ single stranded DNA overhangs. The 3′ ssDNA overhangs nucleate the formation of the Rad51 nucleoprotein filament, which has the ability to invade the homologous DNA duplex. The resolution of the joint molecule completes this error-free repair event. The Smc5/Smc6 complex, which binds a SUMO E3 ligase Mms21, is required for sister chromatid exchange in both yeast and man . (B) When DNA replication forks encounter a damaged base (shown as a circle), it often leads to the collapse of replication forks, resulting in a one-end DSB. This collapsed replication fork can be repaired by template switch mediated by strand invasion. The template switch pathway is regulated by polyubiquitylation of sliding clamp PCNA at K164 by Rad5 (ubiquitin E2 conjugase) and Ubc13/Mms2 (E3 ligase) . Resolution of joint molecule requires Smc5/Sm6 and Mms21 SUMO E3 ligase . Alternatively, break induced replication (BIR) can be initiated by replication fork collapse or sudden shortening of telomeres. BIR involves the invasion of the broken end into the donor duplex, followed by DNA synthesis from the site of strand invasion to the end of the chromosome. (C) Sumoylation of PCNA mediated by E3 ligase Siz1 was observed during an unperturbed replication and was shown to recruit the anti-recombinogenic helicase Srs2 , , thereby suppressing inapproprate recombination between newly synthesized sister chromatids.
